Pathway figure: Proposed molecular model of non-coding RNAs involved in CXCL12/CXCR4-induced CRC invasion and progression
Paper: CXCL12/CXCR4 promotes inflammation-driven colorectal cancer progression through activation of RhoA signaling by sponging miR-133a-3p. Xinfeng Yu, et al. J Exp Clin Cancer Res. 2019;38:32. PMC6346552, F9
Candidate Homo sapiens genes, from OCR of the figure and alias matching: CXCL12, CXCR4, XIST, RHO

Caption: Schematic of proposed molecular model of non-coding RNAs involved in CXCL12/CXCR4-induced CRC invasion and progression. Activation of CXCL12/CXCR4 axis upregulates LncRNA XIST. LncRNA XIST functions as a ceRNA sponging miR-133a-3p, thereby upregulating RhoA, which promoted actin polymerization and actomyosin contractility through the ROCK/p-MLC pathway
